Glycolysis in Malacoplasma penetrans (strain HF-2) (Mycoplasma penetrans)

Class: Carbohydrate degradation

Sub-pathway: D-glyceraldehyde 3-phosphate and glycerone phosphate from D-glucose
Step 2 of 4: Glucose-6-phosphate isomerase, gene pgi (MYPE4690), UniProt Q8EVU1, EC 5.3.1.9
  alpha-D-glucose 6-phosphate = beta-D-fructose 6-phosphate [RHEA:11816]
  Location: Cytoplasm
  Evidence for the pathway: by sequence model
Step 3 of 4: Probable ATP-dependent 6-phosphofructokinase, gene pfkA (MYPE5920), UniProt Q8EVH2, EC 2.7.1.11
  beta-D-fructose 6-phosphate + ATP = beta-D-fructose 1,6-bisphosphate + ADP + H(+) [RHEA:16109]
  Cofactors: Mg(2+)
  Location: Cytoplasm
  Evidence for the pathway: by similarity

Sub-pathway: D-glyceraldehyde 3-phosphate from glycerone phosphate
Step 1 of 1: Triosephosphate isomerase, gene tpiA (MYPE3730), UniProt Q8EW34, EC 5.3.1.1
  D-glyceraldehyde 3-phosphate = dihydroxyacetone phosphate [RHEA:18585]
  Location: Cytoplasm
  Function: Involved in the gluconeogenesis. Catalyzes stereospecifically the conversion of dihydroxyacetone phosphate (DHAP) to D-glyceraldehyde-3-phosphate (G3P).
  Evidence for the pathway: by sequence model

Sub-pathway: pyruvate from D-glyceraldehyde 3-phosphate
Step 2 of 5: Phosphoglycerate kinase, gene pgk (MYPE8160), UniProt Q8EUV2, EC 2.7.2.3
  (2R)-3-phosphoglycerate + ATP = (2R)-3-phospho-glyceroyl phosphate + ADP [RHEA:14801]
  Location: Cytoplasm
  Evidence for the pathway: by sequence model
Step 3 of 5: 2,3-bisphosphoglycerate-independent phosphoglycerate mutase, gene gpmI (MYPE3740), UniProt Q8EW33, EC 5.4.2.12
  (2R)-2-phosphoglycerate = (2R)-3-phosphoglycerate [RHEA:15901]
  Cofactors: Mn(2+)
  Function: Catalyzes the interconversion of 2-phosphoglycerate and 3-phosphoglycerate.
  Evidence for the pathway: by sequence model
Step 4 of 5: Enolase, gene eno (MYPE3750), UniProt Q8EW32, EC 4.2.1.11
  (2R)-2-phosphoglycerate = phosphoenolpyruvate + H2O [RHEA:10164]
  Cofactors: Mg(2+)
  Location: Cytoplasm. Secreted. Cell surface
  Function: Catalyzes the reversible conversion of 2-phosphoglycerate (2-PG) into phosphoenolpyruvate (PEP). It is essential for the degradation of carbohydrates via glycolysis.
  Evidence for the pathway: by sequence model
